Curated chemical-gene interactions, Comparative Toxicogenomics Database
Organism: organism not stated

The compound results in decreased activity of protein:
- AURKA, AURKB, AURKC (PMID 21128645)

The compound binds to protein:
- ABL2 (PMID 21417343)

Compound: tozasertib (MeSH C484810)
